SPO73 (SGD:S000000848)
Organism: Saccharomyces cerevisiae S288C
Type: Gene Ontology causal activity model

Annotated activities:
- SPO73 acts in ascospore wall assembly [PMID 15590821]
- SPO73 has no recorded molecular function [GO_REF:0000015]
- SPO73 acts in ascospore-type prospore membrane formation [PMID 27303688]
- SPO73 acts in ascospore formation [PMID 11470404]
Other statements:
- SPO73 (located in cytosol) [PMID 15590821]
- SPO73 (located in prospore membrane) [PMID 27303688]